Id1: innate immunity interactions
Curated in InnateDB. Organism: Mus musculus.

Dnajc2 interacts with Id1 (physical association). anti bait coimmunoprecipitation, embryonic stem cell, embryo, PMID 25361733
Tal1 interacts with Id1 (physical association; Id1 dna). chromatin immunoprecipitation assay, hematopoietic stem cell, bone marrow, PMID 21474105
Trim33 interacts with Id1 (physical association; Id1 dna). chromatin immunoprecipitation assay, hematopoietic stem cell, bone marrow, PMID 21474105